EC 2.3.1.12: dihydrolipoyllysine-residue acetyltransferase (BRENDA) (part 2 of 3)
Reaction: acetyl-CoA + enzyme N6-(dihydrolipoyl)lysine = CoA + enzyme N6-(S-acetyldihydrolipoyl)lysine

Protein in Geobacillus stearothermophilus: studied in [Reed 1987, Henderson 1980, Borges 1990, Dardel 1990, Packman 1988, Allen 1997, Aso 2001, Mande 1996, Jung 2003, Fries 2006]; pdhC (P11961) [Allen 2005, Milne 2006]
Reaction and mechanism in Geobacillus stearothermophilus: acetyl-CoA + enzyme N6-(dihydrolipoyl)lysine = CoA + enzyme N6-(S-acetyldihydrolipoyl)lysine (reaction mechanism) [Allen 1997]
Natural substrates and products in Geobacillus stearothermophilus: dihydrolipoamide + acetyl-CoA -> S-acetyldihydrolipoamide + CoA [Reed 1987, Henderson 1980, Borges 1990, Dardel 1990, Packman 1988, Allen 1997, Aso 2001, Mande 1996]
KM in Geobacillus stearothermophilus: 0.013 mM for acetyl-CoA (catalytic domain after expression in Escherichia coli) [Allen 1997]; 1.2 mM for dihydrolipoamide (catalytic domain after expression in Escherichia coli) [Allen 1997]; the complex assembly and maintainance is regulated by thermodynamic homeostasis or entropy-enthalpy compensation [Jung 2003]
Variants in Geobacillus stearothermophilus: K136A (site-directed mutagenesis, thermodynamics and kinetics in comparison to the wild-type enzyme) [Jung 2003]; K153A (site-directed mutagenesis, thermodynamics and kinetics in comparison to the wild-type enzyme) [Jung 2003]; M131A (site-directed mutagenesis, thermodynamics and kinetics in comparison to the wild-type enzyme) [Jung 2003]; R135A (site-directed mutagenesis, thermodynamics and kinetics in comparison to the wild-type enzyme) [Jung 2003]; R135C (site-directed mutagenesis, additional alkylation of the mutant enzymes with methyl, ethyl, propyl and butyl groups, the modifications cause alterations in interaction of core unit, E1 and E3 in the enzyme complex compared to the wild-type complex, thermodynamics and kinetics in comparison to the wild-type enzyme, overview) [Jung 2003]; R135K (site-directed mutagenesis, thermodynamics and kinetics in comparison to the wild-type enzyme) [Jung 2003]; R135L (site-directed mutagenesis, thermodynamics and kinetics in comparison to the wild-type enzyme) [Jung 2003]; R135M (site-directed mutagenesis, thermodynamics and kinetics in comparison to the wild-type enzyme) [Jung 2003]; R139A (site-directed mutagenesis, thermodynamics and kinetics in comparison to the wild-type enzyme) [Jung 2003]; R146A (site-directed mutagenesis, thermodynamics and kinetics in comparison to the wild-type enzyme) [Jung 2003]; R156A (site-directed mutagenesis, thermodynamics and kinetics in comparison to the wild-type enzyme) [Jung 2003]; S133A (site-directed mutagenesis, thermodynamics and kinetics in comparison to the wild-type enzyme) [Jung 2003]
Subunits in Geobacillus stearothermophilus: polymer (stoichiometry of pyruvate dehydrogenase complexes) [Reed 1987, Henderson 1980]; polymer (60 subunits) [Reed 1987]; polymer (x * 46265, calculation from nucleotide sequence) [Borges 1990]; polymer (primary structure of lipoyl domain) [Packman 1988]; polymer (60 polypeptide chains, crystal structure) [Mande 1996]; the enzyme forms the core unit of the pyruvate dehydrogenase multienzyme complex binding the other components, i.e. pyruvate decarboxylase E1 and dihydrolipoyl dehydrogenase E3, tightly at its peripheral domain, Arg135 is important for interactions with E1 and E3, Met131 is involved in binding of E1, interaction analysis by surface plasmon resonance [Jung 2003]; cryoelectron microscopic analysis of the reconstructed three-dimensional structure of the purified E2E3 complex (dihydrolipoyl acetyltransferase/dihydrolipoyl dehydrogenase) and use of automated docking methods to interpret the density map in terms of the probable localization of the dihydrolipoyl acetyltransferase E2 and dihydrolipoyl dehydrogenase E3 molecules. The arrangement of pyruvate decarboxylase E1 and dihydrolipoyl dehydrogenase E3 molecules in the outer shell of the pyruvate dehydrogenase complex are remarkably similar and indicate that the design of the annular gap allows the lipoyl domain to have access to the active sites of pyruvate decarboxylase E1, dihydrolipoyl acetyltransferase E2, and dihydrolipoyl dehydrogenase E3 enzymes from within the annular gap [Milne 2006]; distinct modes of recognition of the lipoyl domain of the dihydrolipoyl acetyltransferase (E2) component as substrate by the E1 and E3 components of the pyruvate dehydrogenase multienzyme complex [Fries 2006]
Molecular weight in Geobacillus stearothermophilus: 57000 Da (SDS-PAGE) [Henderson 1980]; 46265 Da (x * 46265, calculation from nucleotide sequence) [Borges 1990]; 64260 Da (calculation from nucleotide sequence) [Borges 1990]; molecular weight of lipolyl domains [Dardel 1990]; high molecular mass species in the absence of guanidinium hydrochloride [Allen 1997]; 30000 Da (gel filtration in the presence of guanidinium hydrochloride) [Allen 1997]
Thermal stability in Geobacillus stearothermophilus: 70 °C (incubation converts core of the enzyme into an unidentified active molecular form X, loss of 10% enzyme activity after 5 h) [Aso 2001]; 78 °C (temperatures below result in less than 5% loss in enzyme activity) [Aso 2001]; 80 °C (partly precipitation above) [Aso 2001]
Crystal structure in Geobacillus stearothermophilus: E3 dimer with E2 and a small binding domain E2BD, hanging drop vapor diffusion method [Mande 1996]
Cloning in Geobacillus stearothermophilus: expression of subgene for lipoyl domain in Escherichia coli [Dardel 1990]; catalytic domain, residues 173-427 [Allen 1997]; overexpression of truncated thrombin-cleavable enzyme in Escherichia coli strain BL21(DE3) [Jung 2003]
Purification in Geobacillus stearothermophilus: peptides after limited proteolysis [Packman 1988]
Renaturation in Geobacillus stearothermophilus: treatment with guanidine hydrochloride results in dissociation into subunits, removal of guanidine hydrochloride results in refolding of the enzyme with 95% of the original activity [Allen 1997]; treatment with guanidine hydrochloride and its subsequent removal results in little recovery of the core, but full recovery of X [Aso 2001]
Names used in Geobacillus stearothermophilus: dihydrolipoyl acetyltransferase [Jung 2003]; E2 [Jung 2003]; the enzyme forms the core unit E2 of the pyruvate dehydrogenase multienzyme complex binding the other components, i.e. pyruvate decarboxylase and dihydrolipoyl dehydrogenase, tightly at its peripheral domain [Jung 2003]; dihydrolipoyl acetyltransferase E2p [Allen 2005]

Protein in Azotobacter vinelandii: studied in [De Kok 1985, Hanemaaijer 1989a, Hanemaaijer 1988a, Hanemaaijer 1989b, Hanemaaijer 1987, Hanemaaijer 1988b, Bosma 1984, De Graaf-Hess 1982, Hendle 1995, Schulze 1991]; wild-type and mutants [Schulze 1992]
Natural substrates and products in Azotobacter vinelandii: dihydrolipoamide + acetyl-CoA -> S-acetyldihydrolipoamide + CoA [De Kok 1985, Hanemaaijer 1989a, Hanemaaijer 1988a, Hanemaaijer 1989b, Hanemaaijer 1987, Hanemaaijer 1988b, Bosma 1984, De Graaf-Hess 1982, Hendle 1995, Schulze 1991, Schulze 1992]
KM in Azotobacter vinelandii: 0.022 mM for acetyl-CoA (wild-type enzyme) [Hendle 1995]; 0.028 mM for acetyl-CoA (S558A mutant) [Hendle 1995]; 0.036 mM for acetyl-CoA (H610C mutant) [Hendle 1995]; 0.052 mM for acetyl-CoA (N614D mutant) [Hendle 1995]; 1.08 mM for dihydrolipoamide (N614D mutant) [Hendle 1995]; 5.3 mM for dihydrolipoamide (H610C mutant) [Hendle 1995]; 5.37 mM for dihydrolipoamide (wild-type enzyme) [Hendle 1995]; 6.4 mM for dihydrolipoamide (S558A mutant) [Hendle 1995]
kcat in Azotobacter vinelandii: 0.00417 s-1 for acetyl-CoA (with dihydrolipoamide, H610C mutant) [Hendle 1995]; 0.0143 s-1 for acetyl-CoA (with dihydrolipoamide, S558A mutant) [Hendle 1995]; 0.282 s-1 for acetyl-CoA (with dihydrolipoamide, N614D mutant) [Hendle 1995]; 2.4 s-1 for acetyl-CoA (with dihydrolipoamide, wild-type enzyme) [Hendle 1995]
Specific activity in Azotobacter vinelandii: 79.4 µmol/min/mg [Hanemaaijer 1989a]; 119 µmol/min/mg (catalytic domain) [Schulze 1991]; 64.1 µmol/min/mg [Schulze 1992]
Localisation in Azotobacter vinelandii: soluble (wild-type enzyme is soluble, whereas mutant enzyme with deletion of all three lipoyl domains aggregates) [Schulze 1992]
Post-translational modification in Azotobacter vinelandii: lipoprotein (dynamic properties of lipoyl domains) [Hanemaaijer 1988b]
Variants in Azotobacter vinelandii: G610C (500fold reduced enzymatic activity) [Hendle 1995]; N614D (9fold reduced enzymatic activity) [Hendle 1995]; S558A (200fold reduced enzymatic activity) [Hendle 1995]
Subunits in Azotobacter vinelandii: polymer (24 * 27500, SDS-PAGE, light scattering experiments, quarternary structure) [Hanemaaijer 1989b]; polymer [Hanemaaijer 1987]; polymer (30 * 66000, SDS-PAGE, sedimentation equilibrium) [Bosma 1984]; polymer (24 subunits) [Schulze 1991]
Molecular weight in Azotobacter vinelandii: 64910 Da (calculation from nucleotide sequence) [Hanemaaijer 1988a]; 27500 Da (24 * 27500, SDS-PAGE, light scattering experiments, quarternary structure) [Hanemaaijer 1989b]; 530000 Da (gel filtration) [Hanemaaijer 1989b]; molecular weight of proteolytic fragments [Hanemaaijer 1987, Schulze 1991]; 63000 Da (sedimentation equilibrium) [Hanemaaijer 1987]; 83000 Da (SDS-PAGE) [Hanemaaijer 1987]; 530000 Da [Hanemaaijer 1987]; 1560000 Da (fluorescence anisotropy decay experiments) [Hanemaaijer 1988b]; 66000 Da (30 * 66000, SDS-PAGE, sedimentation equilibrium) [Bosma 1984]; 200000 Da (sedimentation equilibrium centrifugation, light scattering, sedimentation and diffusion coefficients) [Bosma 1984]; 670000 Da (gel filtration) [Schulze 1991]
pH stability in Azotobacter vinelandii: 6-8.4 (stable) [Hendle 1995]
Storage in Azotobacter vinelandii: liquid nitrogen, 50 mM potassium phosphate buffer pH 7.0, 0.5 mM EDTA, 0.05 mM phenylmethylsulfonylfluoride [Hanemaaijer 1987]
Crystal structure in Azotobacter vinelandii: hanging drop vapor diffusion method [Hendle 1995, Schulze 1991]
Cloning in Azotobacter vinelandii: wild-type and deletion mutants, expression in Escherichia coli [Hanemaaijer 1989a]; wild-type and mutants [Schulze 1992]
Purification in Azotobacter vinelandii: proteolytic fragments, isolation of lipoyl domain and catalytic domain [Hanemaaijer 1987]; catalytic domain mutants [Hendle 1995]; fusion protein of 6 amino acids form beta-galactosidase, the papa-4 region and the catalytic domain of E2 [Schulze 1991]
Renaturation in Azotobacter vinelandii: reconstitution with components from Escherichia coli and Azotobacter vinelandii, optimum catalytic stoichiometry of E1:E2:E3 is 1:1:0.5 [De Kok 1985]

Protein in Bos taurus: studied in [Linn 1972, Yeaman 1986, Phelps 1986, Wu 1984, Pettit 1982, Powers-Greenwood 1989, Rahmatullah 1989a, Rahmatullah 1989b, Bleile 1981, Kresze 1980a, Machicao 1980, Kresze 1980b, Butterworth 1975, Roche 1993]
Reaction and mechanism in Bos taurus: acetyl-CoA + enzyme N6-(dihydrolipoyl)lysine = CoA + enzyme N6-(S-acetyldihydrolipoyl)lysine (reaction mechanism) [Butterworth 1975]
Natural substrates and products in Bos taurus: dihydrolipoamide + acetyl-CoA -> S-acetyldihydrolipoamide + CoA [Linn 1972, Yeaman 1986, Phelps 1986, Wu 1984, Pettit 1982, Powers-Greenwood 1989, Rahmatullah 1989a, Rahmatullah 1989b, Bleile 1981, Kresze 1980a, Machicao 1980, Kresze 1980b, Roche 1993]; dihydrolipoamide + acetyl-CoA <=> S-acetyldihydrolipoamide + CoA (acetyl group is transferred from the S-acetyldihydrolipoyl moiety bound covalently to the transacetylase to CoA) [Butterworth 1975]
Substrates and products in Bos taurus: dihydrolipoamide + acetyl-CoA <=> S-acetyldihydrolipoamide + CoA [Butterworth 1975]
Inhibitors (-) in Bos taurus: 1,2-diselenolane-3-valeric acid (competitive with respect to dihydrolipoamide and non-competitive with respect to acetyl-CoA) [Butterworth 1975]; CoA (competitive to acetyl-CoA, non-competitive to dihydrolipoamide) [Butterworth 1975]; lipoamidase (complete loss of activity after 3 h) [Butterworth 1975]; palmitoyl-CoA (competitive to acetyl-CoA, non-competitive to dihydrolipoamide) [Butterworth 1975]; S-acetyldihydrolipoamide (competitive to dihydrolipoamide, non-competitive to acetyl-CoA) [Butterworth 1975]
KM in Bos taurus: 0.03-0.1 mM for acetyl-CoA [Butterworth 1975]; 0.13-0.4 mM for dihydrolipoamide [Butterworth 1975]
Specific activity in Bos taurus: specific activities of fragments after protease cleavage [Kresze 1980a]; specific activity of native enzyme and proteolytic fragments in various experiments [Machicao 1980]
Localisation in Bos taurus: mitochondrion [Linn 1972, Yeaman 1986, Pettit 1982, Machicao 1980]; mitochondrial inner membrane (pyruvate dehydrogenase complex bound to inner mitochondrial membrane) [Phelps 1986]
Source tissue in Bos taurus: heart [Linn 1972, Yeaman 1986, Phelps 1986, Wu 1984, Pettit 1982, Powers-Greenwood 1989, Rahmatullah 1989a, Rahmatullah 1989b, Bleile 1981, Roche 1993]; kidney [Linn 1972, Yeaman 1986, Wu 1984, Pettit 1982, Powers-Greenwood 1989, Rahmatullah 1989a, Rahmatullah 1989b, Kresze 1980a, Machicao 1980, Kresze 1980b, Butterworth 1975, Roche 1993]
Post-translational modification in Bos taurus: lipoprotein [Yeaman 1986, Bleile 1981, Butterworth 1975]; lipoprotein (30 polypeptide chains with 2 lipoyl domains each) [Machicao 1980]
Subunits in Bos taurus: polymer (60 * 52000) [Yeaman 1986, Wu 1984]; polymer [Powers-Greenwood 1989]; polymer (domain structure of subunits: lipoyl domain MW 28000, subunit binding domain MW 26000, sedimentation equilibrium) [Bleile 1981]; polymer (60 subunits) [Kresze 1980a, Roche 1993]; polymer (30 * 70000, SDS-PAGE, each polypeptide chains has 2 domains) [Machicao 1980]; polymer (gel filtration in presence of guanidine-HCl, anomalous migration on SDS) [Kresze 1980b]; enzyme forms stable aggregates [Roche 1993]
Molecular weight in Bos taurus: 52000 Da (60 * 52000) [Yeaman 1986, Wu 1984]; 74000 Da (SDS-PAGE) [Pettit 1982, Bleile 1981, Kresze 1980b]; molecular weight of fragments after treatment with trypsin [Rahmatullah 1989a]; molecular weight of proteolytic fragments [Rahmatullah 1989b, Bleile 1981, Kresze 1980a, Machicao 1980, Kresze 1980b]; 73000-75000 Da (SDS-PAGE) [Rahmatullah 1989b]; 2800000 Da (calculation from subunit composition of pyruvate dehydrogenase complex) [Kresze 1980a]; 70000 Da (SDS-PAGE) [Machicao 1980]; 51000 Da (gel filtration) [Kresze 1980b]
Stability in Bos taurus: sensitive to proteolysis [Yeaman 1986]
Crystal structure in Bos taurus: pyruvate dehydrogenase complex [Linn 1972]
Purification in Bos taurus: from pyruvate dehydrogenase complex [Linn 1972, Pettit 1982, Machicao 1980]; preparation of E2-X subcomplex: E2 i.e. EC 2.3.1.12, X i.e. component X of mammalian pyruvate dehydrogenase complex [Powers-Greenwood 1989]; purification of tryptic fragments [Bleile 1981]
Renaturation in Bos taurus: reconstitution of pyruvate dehydrogenase complex [Bleile 1981]

Protein in Rattus norvegicus: studied in [Matuda 1983, Matuda 1987, Roche 2004]; enzyme forms the core of the pyruvate dehydrogenase multienzyme complex [Roche 2003]
Natural substrates and products in Rattus norvegicus: dihydrolipoamide + acetyl-CoA -> S-acetyldihydrolipoamide + CoA [Matuda 1983, Matuda 1987]; the enzyme mediates Ca2+-activation of isozymes 1 of pyruvate dehydrogenase phosphatase by 10fold, and enhances the accessibility of the E1 substrate for the regulatory enzymes, and mediate feedback effector control by NADH and acetyl-CoA, and modifies the allosteric control, mechanism, overview [Roche 2003]; E2 plays a central role in organization, integrated chemical reactions, and regulation of the multienzyme complex, overview, binding and activation of regulatory enzyme pyruvate dehydrogenase kinase isozymes PDK1-4, the enzyme mediates Ca2+-activation of isozymes of pyruvate dehydrogenase phosphatase severalfold, and enhances the accessibility of the E1 substrate for the regulatory enzymes, and mediate feedback effector control by NADH and acetyl-CoA, and modifies the allosteric control, mechanism, overview [Roche 2004]
Substrates and products in Rattus norvegicus: interactions are different with the different isoforms of the regulatory enzymes of the multienzyme complex, signal mechanism for stimulation, overview, enzyme forms the core of the pyruvate dehydrogenase multienzyme complex, the flexibly held outer domains of the enzyme show dynamic, E2 is responsible for effector-modified interactions with the complex' regulatory enzymes pyruvate dehydrogenase kinase PDK and pyruvate dehydrogenase phosphatase PDP, which exist in different isoforms, overview [Roche 2003]; the overall complex reaction is irreversible [Roche 2004]
Metals and ions in Rattus norvegicus: Mg2+ [Roche 2003, Roche 2004]
Inhibitors (-) in Rattus norvegicus: starvation inhibits the overall complex reaction [Roche 2004]
KM in Rattus norvegicus: binding constants of multienzyme complex components and regulatory enzymes, overview [Roche 2004]
Localisation in Rattus norvegicus: mitochondrion [Roche 2003, Roche 2004]
Source tissue in Rattus norvegicus: heart [Matuda 1983, Roche 2003]; liver [Matuda 1987]; kidney [Roche 2003]
Subunits in Rattus norvegicus: the enzyme forms the core unit E2, consisting of 4 domains in 60mer, a trimer of 3 20mers, of the pyruvate dehydrogenase multienzyme complex binding the other components, i.e. pyruvate decarboxylase and dihydrolipoyl dehydrogenase, tightly at its innerlipoyl or N-terminal lipoyl domain, respectively, composition overview [Roche 2003]; enzyme is a 60mer, E2 domain structure: 4 domains, i.e. L1, L2, B, and I domain, connected by linker oligomers, overview, overall multienzyme complex organization, overview [Roche 2004]
Molecular weight in Rattus norvegicus: 68000 Da (SDS-PAGE) [Matuda 1983]; 127000 Da (fusion protein of 11000 Da fragment with beta-galactosidase, SDS-PAGE) [Matuda 1987]
Purification in Rattus norvegicus: from pyruvate dehydrogenase complex [Matuda 1983]; purification of the multienzyme complex [Roche 2003]
Names used in Rattus norvegicus: dihydrolipoyl acetyl transferase [Roche 2003]; dihydrolipoyl acetyltransferase [Roche 2004]; E2 [Roche 2004]; the enzyme is a subunit of the pyruvate dehydrogenase multienzyme complex, the enzyme forms the core unit E2 of the pyruvate dehydrogenase multienzyme complex binding the other components, i.e. pyruvate decarboxylase E1 and dihydrolipoyl dehydrogenase E3, tightly at its innerlipoyl or N-terminal lipoyl domain, respectively, composition overview [Roche 2004]

Protein in Arabidopsis thaliana: studied in [Guan 1995, Mooney 1999, Casteel 2011]
Natural substrates and products in Arabidopsis thaliana: dihydrolipoamide + acetyl-CoA -> S-acetyldihydrolipoamide + CoA [Guan 1995, Mooney 1999]
Specific activity in Arabidopsis thaliana: 3.89 µmol/min/mg (fusion protein with glutathione S-transferase) [Mooney 1999]; 4.09 µmol/min/mg (after removal of glutathione S-transferase moiety) [Mooney 1999]
Localisation in Arabidopsis thaliana: chloroplast [Mooney 1999]; plastid [Casteel 2011]
Source tissue in Arabidopsis thaliana: flower [Mooney 1999]; leaf [Mooney 1999]; root [Mooney 1999]; silique [Mooney 1999]
Variants in Arabidopsis thaliana: K96A (mutation in potential lipoylation site, mutant protein entirely supports the assignment of Lys96 as the site of lipoylation) [Casteel 2011]; K96R (mutation in potential lipoylation site, mutant protein entirely supports the assignment of Lys96 as the site of lipoylation) [Casteel 2011]; protein includes a single lipoyl-prosthetic group covalently attached to Lys96. Despite low primary sequence identity with the bacterial enzyme, the plant protein is recognized and modified by Escherichia coli E2 lipoyl-addition system [Casteel 2011]
Subunits in Arabidopsis thaliana: x * 59000, SDS-PAGE, recombinant protein [Casteel 2011]
Molecular weight in Arabidopsis thaliana: 60000 Da (calculation from nucleotide sequence) [Guan 1995]; 80000 Da (SDS-PAGE) [Guan 1995]; 50080 Da (calculation from nucleotide sequence) [Mooney 1999]; 60000 Da (mature protein, SDS-PAGE) [Mooney 1999]; 67000 Da (plastid precursor protein, SDS-PAGE) [Mooney 1999]; 59000 Da (x * 59000, SDS-PAGE, recombinant protein) [Casteel 2011]
Cloning in Arabidopsis thaliana: expression in Escherichia coli [Casteel 2011]
Purification in Arabidopsis thaliana: fusion protein with glutathione S-transferase [Mooney 1999]

Protein in Sus scrofa: studied in [Yeaman 1986, Hamada 1975]
Natural substrates and products in Sus scrofa: dihydrolipoamide + acetyl-CoA -> S-acetyldihydrolipoamide + CoA [Yeaman 1986, Hamada 1975]
Specific activity in Sus scrofa: 19.7 µmol/min/mg [Hamada 1975]
Source tissue in Sus scrofa: heart [Yeaman 1986, Hamada 1975]
Post-translational modification in Sus scrofa: lipoprotein [Yeaman 1986]; lipoprotein (23 mol of lipoic acid per mol of enzyme) [Hamada 1975]
Subunits in Sus scrofa: polymer (24 * 48000) [Yeaman 1986]; polymer (24 * 74000 SDS-PAGE, gel filtration in 6 M guanidine-HCl, sedimentation equilibrium in 6 M guanidine-HCl) [Hamada 1975]
Molecular weight in Sus scrofa: 48000 Da (24 * 48000) [Yeaman 1986]; 74000 Da (SDS-PAGE and sedimentation equilibrium data) [Hamada 1975]; 1800000-1970000 Da (calculation from sedimentation and diffusion constants, meniscus depletion method) [Hamada 1975]
pH optimum in Sus scrofa: 7.8-8.5 [Hamada 1975]
Temperature optimum in Sus scrofa: 25 °C [Hamada 1975]
Thermal stability in Sus scrofa: 60 °C (stable up to) [Hamada 1975]
Stability in Sus scrofa: freezing and thawing does not cause loss of activity [Hamada 1975]
Storage in Sus scrofa: -18°C, 0.05 mM potassium phosphate buffer, pH 7.0, 0.5 mM EDTA, more than 6 months [Hamada 1975]
Renaturation in Sus scrofa: reconstitution of pyruvate dehydrogenase complex, optimum catalytic stoichiometry of E1:E2:E3 is 5.2:11.5:2 [Hamada 1975]

References:
[Reed 1987] Reed, L.J.; Yeaman, S.J. Pyruvate dehydrogenase (1987), The Enzymes, 3rd Ed. (Boyer, P. D. , ed. ), 18, 77-95.
[Linn 1972] Linn, T.C.; Pelley, J.W.; Pettit, F.H.; Hucho, F.; Randall, D.D.; Reed, L.J. alpha-Keto acid dehydrogenase complexes. XV. Purification and properties of the component enzymes of the pyruvate dehydrogenase complexes from bovine kidney and heart (1972), Arch. Biochem. Biophys., 148, 327-342.
[Yeaman 1986] Yeaman, S.J. The mammalian 2-oxoacid dehydrogenases: a complex family (1986), Trends Biochem. Sci., 11, 293-296.
[Phelps 1986] Phelps, A.; Lindsay, J.G. Mammalian pyruvate dehydrogenase complex binds tightly to the mitochondrial inner membrane (1986), Biochem. Soc. Trans., 14, 893.
[De Kok 1985] De Kok, A.; Westphal, A.H. Hybrid pyruvate dehydrogenase complexes reconstituted from components of the complexes from Escherichia coli and Azotobacter vinelandii (1985), Eur. J. Biochem., 152, 35-41.
[Wu 1984] Wu, T.L.; Reed, L.J. Subunit binding in the pyruvate dehydrogenase complex from bovine kidney and heart (1984), Biochemistry, 23, 221-226.
[Matuda 1983] Matuda, S.; Shirahama, T.; Saheki, T.; Miura, S.; Mori, M. Purification and immunochemical studies of pyruvate dehydrogenase complex from rat heart, and cell-free synthesis of lipoamide dehydrogenase, a component of the complex (1983), Biochim. Biophys. Acta, 741, 86-93.
[Pettit 1982] Pettit, F.H.; Reed, L.J. Pyruvate dehydrogenase complex from bovine kidney and heart (1982), Methods Enzymol., 89, 376-386.
[Henderson 1980] Henderson, C.E.; Perham, R.N. Purificaton of the pyruvate dehydrogenase multienzyme complex of Bacillus stearothermophilus and resolution of its four component polypeptides (1980), Biochem. J., 189, 161-172.
[Borges 1990] Borges, A.; Hawkins, C.F.; Packman, L.C.; Perham, R.N. Cloning and sequence analysis of the genes encoding the dihydrolipoamide acetyltransferase and dihydrolipoamide dehydrogenase components of the pyruvate dehydrogenase multienzyme complex of Bacillus stearothermophilus (1990), Eur. J. Biochem., 194, 95-102.
[Dardel 1990] Dardel, F.; Packman, L.C.; Perham, R.N. Expression in Escherichia coli of a sub-gene encoding the lipoyl domain of the pyruvate dehydrogenase complex of Bacillus stearothermophilus [published erratum appears in FEBS Lett 1990 Jul 30;268(1):306] (1990), FEBS Lett., 264, 206-210.
[Hanemaaijer 1989a] Hanemaaijer, R.; Westphal, A.H.; Berg, A.; van Dongen, W.; de Kok, A.; Veeger, C. The gene encoding dihydrolipoyl transacetylase from Azotobacter vinelandii. Expression in Escherichia coli and activation and isolation of the protein (1989), Eur. J. Biochem., 181, 47-53.
[Hanemaaijer 1988a] Hanemaaijer, R.; Janssen, A.; de Kok, A.; Veeger, C. The dihydrolipoyltransacetylase component of the pyruvate dehydrogenase complex from Azotobacter vinelandii. Molecular cloning and sequence analysis (1988), Eur. J. Biochem., 174, 593-599.
[Hanemaaijer 1989b] Hanemaaijer, R.; Westphal, A.H.; van der Heiden, T.; de Kok, A.; Veeger, C. The quaternary structure of the dihydrolipoyl transacetylase component of the pyruvate dehydrogenase complex from Azotobacter vinelandii. A reconsideration (1989), Eur. J. Biochem., 179, 287-292.
[Hanemaaijer 1987] Hanemaaijer, R.; de Kok, A.; Jolles, J.; Veeger, C. The domain structure of the dihydrolipoyl transacetylase component of the pyruvate dehydrogenase complex from Azotobacter vinelandii (1987), Eur. J. Biochem., 169, 245-252.
[Powers-Greenwood 1989] Powers-Greenwood, S.L.; Rahmatullah, M.; Radke, G.A.; Roche, T.E. Separation of protein X from the dihydrolipoyl transacetylase component of the mammalian pyruvate dehydrogenase complex and function of protein X (1989), J. Biol. Chem., 264, 3655-3657.
[Rahmatullah 1989a] Rahmatullah, M.; Gopalakrishnan, S.; Andrews, P.C.; Chang, C.L.; Radke, G.A.; Roche, T.E. Subunit associations in the mammalian pyruvate dehydrogenase complex. Structure and role of protein X and the pyruvate dehydrogenase component binding domain of the dihydrolipoyl transacetylase component (1989), J. Biol. Chem., 264, 2221-2227.
[Rahmatullah 1989b] Rahmatullah, M.; Gopalakrishnan, S.; Radke, G.A.; Roche, T.E. Domain structures of the dihydrolipoyl transacetylase and the protein X components of mammalian pyruvate dehydrogenase complex. Selective cleavage by protease Arg C (1989), J. Biol. Chem., 264, 1245-1251.
[Hanemaaijer 1988b] Hanemaaijer, R.; Masurel, R.; Visser, A.J.W.G.; de Kok, A.; Veeger, C. Time-resolved fluorescence studies on the dihydrolipoyl transacetylase (E2) component of the pyruvate dehydrogenase complex from Azotobacter vinelandii (1988), FEBS Lett., 238, 285-288.
[Packman 1988] Packman, L.C.; Borges, A.; Perham, R.N. Amino acid sequence analysis of the lipoyl and peripheral subunit-binding domains in the lipoate acetyltransferase component of the pyruvate dehydrogenase complex from Bacillus stearothermophilus (1988), Biochem. J., 252, 79-86.
[Matuda 1987] Matuda, S.; Matuo, S.; Nakano, K.; Saheki, T. Molecular cloning of cDNA for rat liver lipoate acetyltransferase. A component of pyruvate dehydrogenase complex (1987), Biochem. Biophys. Res. Commun., 142, 953-957.
[Bosma 1984] Bosma, H.J.; de Kok, A.; van Markwijk, B.W.; Veeger, C. The size of the pyruvate dehydrogenase complex of Azotobacter vinelandii. Association phenomena (1984), Eur. J. Biochem., 140, 273-280.
[Bleile 1981] Bleile, D.M.; Hackert, M.L.; Pettit, F.H.; Reed, L.J. Subunit structure of dihydrolipoyl transacetylase component of pyruvate dehydrogenase complex from bovine heart (1981), J. Biol. Chem., 256, 514-519.
[Kresze 1980a] Kresze, G.B.; Ronft, H. Bovine kidney pyruvate dehydrogenase complex. Limited proteolysis and molecular structure of the lipoate acetyltransferase component (1980), Eur. J. Biochem., 112, 589-599.
[Machicao 1980] Machicao, F.; Wieland, O.H. Subunit structure of dihydrolipoamide acetyltransferase component of pyruvate dehydrogenase complex from bovine kidney (1980), Hoppe-Seyler's Z. Physiol. Chem., 361, 1093-1106.
[Kresze 1980b] Kresze, G.B.; Dietl, B.; Ronft, H. Mammalian lipoate acetyltransferase: molecular weight determination by gel filtration in the presence of guanidinium chloride (1980), FEBS Lett., 112, 48-50.
[Hamada 1975] Hamada, M.; Otsuka, K.I.; Tanaka, N.; Ogasahara, K.; Koike, K.; Hiraoka, T.; Koike, M. Purification properties and subunit composition of pig heart lipoate acetyltransferase (1975), J. Biochem., 78, 187-197.
[Butterworth 1975] Butterworth, P.J.; Tsai, S.; Eley, M.H.; Roche, T.E.; Reed, L.J. A kinetic study of dihydrolipoyl transacetylase from bovine kidney (1975), J. Biol. Chem., 250, 1921-1925.
[De Graaf-Hess 1982] De Graaf-Hess, A.C.; de Kok, A. Binding and dissociation of the pyruvate dehydrogenase complex of Azotobacter vinelandii on thiol--Sepharose (1982), FEBS Lett., 143, 261-264.
[Allen 1997] Allen, M.D.; Perham, R.N. The catalytic domain of dihydrolipoyl acetyltransferase from the pyruvate dehydrogenase multienzyme complex of Bacillus stearothermophilus. Expression, purification and reversible denaturation (1997), FEBS Lett., 413, 339-343.
[Aso 2001] Aso, Y.; Nakajima, A.; Meno, K.; Ishiguro, M. Thermally induced changes of lipoate acetyltransferase inner core isolated from the Bacillus stearothermophilus pyruvate dehydrogenase complex (2001), Biosci. Biotechnol. Biochem., 65, 698-701.
[Guan 1995] Guan, Y.; Rawsthorne, S.; Scofield, G.; Shaw, P.; Doonan, J. Cloning and characterization of a dihydrolipoamide acetyltransferase (E2) subunit of the pyruvate dehydrogenase complex from Arabidopsis thaliana (1995), J. Biol. Chem., 270, 5412-5417.
[Hendle 1995] Hendle, J.; Mattevi, A.; Westphal, A.H.; Spee, J.; de Kok, A.; Teplyakov, A.; Hol, W.G. Crystallographic and enzymatic investigations on the role of Ser558, His610, and Asn614 in the catalytic mechanism of Azotobacter vinelandii dihydrolipoamide acetyltransferase (E2p) (1995), Biochemistry, 34, 4287-4298.
[Mande 1996] Mande, S.S.; Sarfaty, S.; Allen, M.D.; Perham, R.N.; Hol, W.G.J. Protein-protein interactions in the pyruvate dehydrogenase multienzyme complex: dihydrolipoamide dehydrogenase complexed with the binding domain of dihydrolipoamide acetyltransferase (1996), Structure, 4, 277-286.
[Mooney 1999] Mooney, B.P.; Miernyk, J.A.; Randall, D.D. Cloning and characterization of the dihydrolipoamide S-acetyltransferase subunit of the plastid pyruvate dehydrogenase complex (E2) from Arabidopsis (1999), Plant Physiol., 120, 443-452.
[Roche 1993] Roche, T.E.; Powers-Greenwood, S.L.; Shi, W.F.; Zhang, W.B.; Ren, S.Z.; Roche, E.D.; Cox, D.J.; Sorensen, C.M. Sizing of bovine heart and kidney pyruvate dehydrogenase complex and dihydrolipoyl transacetylase core by quasielastic light scattering (1993), Biochemistry, 32, 5629-5637.
[Schulze 1991] Schulze, E.; Westphal, A.H.; Obmolova, G.; Mattevi, A.; Hol, W.G.; de Kok, A. The catalytic domain of the dihydrolipoyl transacetylase component of the pyruvate dehydrogenase complex from Azotobacter vinelandii and Escherichia coli. Expression, purification, properties and preliminary X-ray analysis (1991), Eur. J. Biochem., 201, 561-568.
[Schulze 1992] Schulze, E.; Westphal, A.H.; Veenhuis, M.; de Kok, A. Purification and cellular localization of wild type and mutated dihydrolipoyltransacetylases from Azotobacter vinelandii and Escherichia coli expressed in E. coli (1992), Biochim. Biophys. Acta, 1120, 87-96.
[Roche 2003] Roche, T.E.; Hiromasa, Y.; Turkan, A.; Gong, X.; Peng, T.; Yan, X.; Kasten, S.A.; Bao, H.; Dong, J. Essential roles of lipoyl domains in the activated function and control of pyruvate dehydrogenase kinases and phosphatase isoform 1 (2003), Eur. J. Biochem., 270, 1050-1056.
[Jung 2003] Jung, H.I.; Cooper, A.; Perham, R.N. Interactions of the peripheral subunit-binding domain of the dihydrolipoyl acetyltransferase component in the assembly of the pyruvate dehydrogenase multienzyme complex of Bacillus stearothermophilus (2003), Eur. J. Biochem., 270, 4488-4496.
[Roche 2004] Roche, T.E.; Hiromasa, Y.; Turkan, A.; Gong, X.; Peng, T.; Yan, X.; Kasten, S.A.; Bao, H.; Dong, J. Central organization of mammalian pyruvate dehydrogenase (PD) complex and lipoyl domain-mediated activated function and control of PD kinases and phosphatase 1 (2004), Oxid. Stress Dis., 11, 363-386.
[Allen 2005] Allen, M.D.; Broadhurst, R.W.; Solomon, R.G.; Perham, R.N. Interaction of the E2 and E3 components of the pyruvate dehydrogenase multienzyme complex of Bacillus stearothermophilus. Use of a truncated protein domain in NMR spectroscopy (2005), FEBS J., 272, 259-268.
[Milne 2006] Milne, J.L.; Wu, X.; Borgnia, M.J.; Lengyel, J.S.; Brooks, B.R.; Shi, D.; Perham, R.N.; Subramaniam, S. Molecular structure of a 9-MDa icosahedral pyruvate dehydrogenase subcomplex containing the E2 and E3 enzymes using cryoelectron microscopy (2006), J. Biol. Chem., 281, 4364-4370.
[Fries 2006] Fries, M.; Stott, K.M.; Reynolds, S.; Perham, R.N. Distinct modes of recognition of the lipoyl domain as substrate by the E1 and E3 components of the pyruvate dehydrogenase multienzyme complex (2006), J. Mol. Biol., 366, 132-139.
[Casteel 2011] Casteel, J.; Miernyk, J.A.; Thelen, J.J. Mapping the lipoylation site of Arabidopsis thaliana plastidial dihydrolipoamide S-acetyltransferase using mass spectrometry and site-directed mutagenesis (2011), Plant Physiol. Biochem., 49, 1355-1361.